Reaction pattern (SMIRKS) and its reactant and product patterns
[#7;AH2][c:6]1[c;R1:5][c;R1:4][c;R1:3][c;R1:2][c:1]1-[#8:7]([H])
[#8-:7]-[#6:1](=O)-[#6:6](=O)-[#6:5]-[#6:4]=[#6:3].[#8-]-[#6:2]=O

Rule vic-Dihydroxybenzenoid + 1-Amino-2-hydroxybenzenoid > 2-Oxopent-4-enoate derivative + Carboxylate + 2-Amino-2,4-dienoate derivate + Carboxylate: [#7;AH2][c:6]1[c;R1:5][c;R1:4][c;R1:3][c;R1:2][c:1]1-[#8:7]([H])>>[#8-:7]-[#6:1](=O)-[#6:6](=O)-[#6:5]-[#6:4]=[#6:3].[#8-]-[#6:2]=O